Organism: Kluyveromyces lactis (strain ATCC 8585 / CBS 2359 / DSM 70799 / NBRC 1267 / NRRL Y-1140 / WM37) (Yeast) (Candida sphaerica)

Member: 1,4-alpha-glucan-branching enzyme, gene GLC3 (KLLA0A11176g), UniProt Q6CX53, EC 2.4.1.18
  Transfers a segment of a (1->4)-alpha-D-glucan chain to a primary hydroxy group in a similar glucan chain.
  Location: Cytoplasm
  Function: Glycogen-branching enzyme participates in the glycogen biosynthetic process along with glycogenin and glycogen synthase. Generates alpha-1,6-glucosidic branches from alpha-1,4-linked glucose chains, to increase solubility of the glycogen polymer.
  Evidence for the pathway: by similarity

Pathway: glycogen biosynthesis (glycan biosynthesis) in Kluyveromyces lactis (strain ATCC 8585 / CBS 2359 / DSM 70799 / NBRC 1267 / NRRL Y-1140 / WM37) (Yeast) (Candida sphaerica).
